Organism: Escherichia coli K-12 MG1655
General function: single-species biofilm formation
Specific function: May be involved in the biogenesis of curli organelles.

Gene Ontology:
Function: biological adhesion; cell outer membrane; outer membrane-bounded periplasmic space; plasma membrane; protein transmembrane transport; single-species biofilm formation

Protein: Curli production assembly/transport component CsgG (csgG, b1037, UniProt P0AEA2)